Automatic matches of the figure's words to Homo sapiens gene names (unchecked): PRKAG2, SCD, LPIN1, PPARD, FABP3, HK2, MAP2K3

Caption: A working hypothesis of differential pathways in skeletal muscle of more feed efficient (HE; n = 8) compared with less feed efficient (LE; n = 8) cows based on highly expressed differential genes from RNA sequencing. Highly expressed differential genes (rose box; mean read count ≥ 200; p-value ≤ 0.05; fold change ≥1.5) that were downregulated (red arrow) or upregulated (blue arrow) are depicted. The MAP2K3 gene activates the p38 MAPK pathway, which can inhibit glucose transporter 4 (GLUT4) expression, and the HK2 gene, which encodes hexokinase (HK) is required for the sequestration of glucose. FABP3 encodes fatty acid binding protein 3 (FABP3), which is required for fatty acid transport. SCD encodes stearoyl-CoA desaturase (SCD) and LPIN1 encodes LIPIN1, which are involved in fatty acid and triglyceride synthesis, respectively. PRKAG2 encodes a subunit of AMP-activated protein kinase (AMPK) and PPARD encodes peroxisome proliferator-activated receptor delta (PPARD), which are responsible for energy sensing and controlling fatty acid oxidation (FAO), respectively. The coordinated downregulation of these genes may be suggestive of reduced oxidation within skeletal muscle of HE cows.
Paper: Liver and Muscle Transcriptomes Differ in Mid-Lactation Cows Divergent in Feed Efficiency in the Presence or Absence of Supplemental Rumen-Protected Choline. Malia J. Caputo, et al. Metabolites. 2023 Sep;13(9):1023. PMC10536747, F2
Pathway figure: Liver and Muscle Transcriptomes Differ in Mid-Lactation Cows Divergent in Feed Efficiency in the Presence or Absence of Supplemental Rumen-Protected Choline
